Transcriptional control of cardiac fibroblast plasticity
Transcriptional control of cardiac fibroblast plasticity. Janet K. Lighthouse, et al. J Mol Cell Cardiol. ;91:52-60. PMC4764462, F2

Multiple pathways converge on the myofibroblast phenotype. Mechanical stress or ligand mediated receptor activation can induce TGFβ signaling, GPCR activation, or calcium influx. TGFβ signaling plays a central role where the canonical arm results in nuclear localization of SMAD2/3/4. Inhibitory SMADs 6/7 or KLF15 can block SMAD2/3/4-dependent transcription whereas angiotensin/KLF5 signaling can enhance canonical TGFβ signaling. Non-canonical TGFβ signaling not only promotes MAPK/p38/JNK/ERK-dependent transcription, but can feed into the Rho/ROCK signaling pathway to promote MRTF nuclear localization. Rho/ROCK can also be activated by G-protein coupled receptors (GPCRs). Finally, mechanical tension can also disrupt β-catenin localization in the adherens junctions to prime the cell for further stimulation or cause calcium influx which activates calcineurin/NFAT signaling.

Possible Homo sapiens genes, matched automatically to the figure's text: TRPC1, TRPC6, TRPC3, CTNNB1, SMAD2, SMAD3, RHOA, KLF5, KLF15, SRF
Possible Mus musculus genes, matched automatically to the figure's text: Trpc1, Trpc6, Trpc3, Ctnnb1, Smad2, Smad3, Rhoa, Klf5, Smad4, Klf15, Srf
